Automatic matches of the figure's words to Homo sapiens gene names (unchecked): EPHB2, MAPK1, MAPK3, ACTA1, COL6A1, COL6A2, COL6A3, COL6A5, COL6A6, COL7A1, COL8A1, COL8A2, COL9A1, COL9A2, COL9A3, COL10A1, COL11A1, COL11A2, COL12A1, COL13A1, COL14A1, COL15A1, COL16A1, COL17A1, COL18A1, COL19A1, COL20A1, COL21A1, COL22A1, COL23A1, COL24A1, COL25A1, COL26A1, COL27A1, COL28A1, COL1A1, COL1A2, COL4A1, COL4A2, COL4A3, COL4A4, COL4A5, COL4A6, COL5A1, COL5A2, COL5A3, ITK, SLC22A3, CDH2

Caption: Schematic representation of the fraxetin-induced decrease in renal interstitial fibrosis via ERK signaling pathways both in vitro and in vivo.
Paper: In Vitro and In Vivo Antifibrotic Effects of Fraxetin on Renal Interstitial Fibrosis via the ERK Signaling Pathway. Yi-Hsien Hsieh, et al. Toxins (Basel). 2021 Jul;13(7):474. PMC8310265, F6
Pathway figure: In Vitro and In Vivo Antifibrotic Effects of Fraxetin on Renal Interstitial Fibrosis via the ERK Signaling Pathway
